MNXR100704: 4 hydroxy retinoic acid demand

Reaction: all-trans-4-hydroxyretinoate (MNXM1107685) [side 1] = all-trans-4-hydroxyretinoate (MNXM1107685) [side 2]
Mass and charge balanced. Transport between compartments.
Compounds:
- all-trans-4-hydroxyretinoate (MNXM1107685; chebi:134178), C20H27O3, charge -1, SMILES CC1=C(/C=C/C(C)=C/C=C/C(C)=C/C(=O)[O-])C(C)(C)CCC1O

The same reaction in each source database:
- BiGG DM_hretn_n (4 hydroxy retinoic acid demand): 4 hydroxy retinoic acid [model boundary] = 4 hydroxy retinoic acid [nucleus]
- BiGG EX_hretn_e (EX hretn): 4 hydroxy retinoic acid [model boundary] = 4 hydroxy retinoic acid [extracellular]
- BiGG HMR_9656 (HMR 9656): 4 hydroxy retinoic acid [extracellular] = 4 hydroxy retinoic acid [cytosol]
- BiGG HRETNtn (4-hydroxyretinoic acid transport, Nuclear): 4 hydroxy retinoic acid [nucleus] = 4 hydroxy retinoic acid [cytosol]
- VMH HMR_9656: 4 hydroxy retinoic acid [cytosol] => 4 hydroxy retinoic acid [extracellular]
- VMH HRETNtn: 4 hydroxy retinoic acid [cytosol] => 4 hydroxy retinoic acid [nucleus]
